Predicted human protein complexes, hu.MAP 2.0, confidence level 4 of 5 (1 is the highest)

Complex 05684: EHD4, RBSN, EHD3
Complex 05686: SPINDOC, SPIN2B, CGGBP1, SPIN1, SPIN4, YRDC, UBR7
Complex 05687: FRYL, FRY
Complex 05690: NUP188, EIF4G3, NUP214, NUP88, NUP62, NUP58
Complex 05695: ARL5A, S1PR2, C8G, NPIPB7
Complex 05698: HMG20B, PHF21A, HMG20A, KDM1A, RCOR1, ZMYM2, BMP10, RCOR3, RCOR2, GSE1
Complex 05700: PANK2, SAT2
Complex 05701: TMEM167B, BZW2
Complex 05710: HLA-DPA1, ATP13A2, PNO1, NOB1, APOE
Complex 05715: OTUD4, TRAF1, TRAF2, SNX29, TANK
Complex 05720: WNT7B, WNT7A, WNT4
Complex 05721: ADGRL3, FLRT1, FLRT3
Complex 05722: C1orf162, RNF11
Complex 05724: HDDC2, DTD1
Complex 05728: KYAT1, ASPDH, TPPP3, OPA1, RBKS
Complex 05732: CIAO2A, CIAO2B, CDKAL1, MMS19, CIAO1
Complex 05733: XRCC1, LIG3, POLB
Complex 05735: DEFB104A;DEFB104B, DEFB104A
Complex 05742: FAM117B, DYRK1A, FAM53C, DYRK1B, IMMP1L, CEFIP
Complex 05743: BPIFA2, LSM10, CMTR2, SNRPF, SNRPGP15
Complex 05744: SERPINA12, COQ9
Complex 05749: TNFRSF8, CCDC112, NAA20, CEP57, GMFB
Complex 05750: CPLX1, CPLX2
Complex 05751: TNFRSF8, CCDC112, CEP57
Complex 05755: C1QBP, OSM, LBR
Complex 05759: TCEA2, CSTB, BROX
Complex 05760: S100A9, S100A8, SUSD3
Complex 05765: PPP2R3A, ZNF580, SFRP4, WTIP, LPP
Complex 05767: GNA13, MTHFR, GNAZ, GNG3, GNAQ
Complex 05768: KPNA1, RNMT
Complex 05770: TXNDC15, MARCHF6, TAPT1
Complex 05772: ICOSLG, MELTF, ICOS
Complex 05773: PRSS23, COL5A2
Complex 05774: TNFRSF10B, TNFRSF10A, CASP8, FADD, IL37, FAS
Complex 05778: RAB2A, RAB7A, RAB10, RAP1B, RAB5B
Complex 05779: TIMM10, TIMM9, AGK
Complex 05783: RTBDN, GAS6
Complex 05785: CCDC117, STK32C, HSP90AA4P
Complex 05786: METAP2, EIF2S2, CDC123, DDX47, RPS10, PYM1
Complex 05788: PRRC2C, YTHDF1, YTHDF3, PRRC2B